Nuclear receptors can alter NFKB signaling and activity
Molecular Interactions between NR4A Orphan Nuclear Receptors and NF-κB Are Required for Appropriate Inflammatory Responses and Immune Cell Homeostasis. Evelyn P. Murphy, et al. Biomolecules. 2015 Sep;5(3):1302-1318. PMC4598753, Figure 1

Nuclear receptors can alter NF-κB signaling and activity. Summary diagram depicting mechanisms by which nuclear receptors (NRs) impact the NF-κB signaling pathway downstream of TNF Receptor (TNFR) or Toll Like Receptor 4 (TLR4) as outlined within . Estrogen Receptor (ER), Glucocorticoid Receptor (GR), Peroxisome Proliferator-Activated Receptor gamma (PPARγ), Liver X Receptor (LXR), small heterodimer partner (SHP), transcriptional co-activators (CoA), phosphorylation (P), target genes (TGs). Red arrows display NR interactions with NF-κB (both inhibitory indicated by a T bar and stimulatory indicated by an arrow head →). Dashed arrow indicates multiple process involved.

Candidate Homo sapiens genes, from OCR of the figure and alias matching: TLR4, MYD88, TRAF6, IRF3
